Caption: Sec biosynthetic pathway. tRNASec—selenocysteine-specific tRNA; SerRS—seryl-tRNA synthetase; PSTK—O-phosphoseryl-tRNASec kinase; SBP2—Sec 2 insertion sequence binding protein; SECIS- Sec insertion sequence
Paper: The Role of Selenium and Manganese in the Formation, Diagnosis and Treatment of Cervical, Endometrial and Ovarian Cancer. Anna Golara, et al. Int J Mol Sci. 2023 Jul;24(13). PMC10341999, F1
Pathway figure: Sec biosynthetic pathway
